COX11 (SGD:S000006053)
GO-CAM causal activity model. Organism: Saccharomyces cerevisiae S288C.

Annotated activities:
- COX11 acts in aerobic respiration [mutant phenotype: PMID 10617659]
- COX11 acts in protein-containing complex assembly (occurs in mitochondrion; output respiratory chain complex IV) [mutant phenotype: PMID 2167832]
Other statements:
- COX11 (located in mitochondrial envelope) [direct assay: PMID 2167832]
- COX11 (located in mitochondrial inner membrane) [direct assay: PMID 10501934]
- COX11 (located in mitochondrial intermembrane space) [direct assay: PMID 22984289]
- COX11 (located in mitochondrial ribosome) [direct assay: PMID 15776235]